Pathway: methylglyoxal degradation
Organism: Synechococcus sp. (strain WH7803)

Class: Secondary metabolite metabolism

Sub-pathway: (R)-lactate from methylglyoxal
Step 2 of 2: Hydroxyacylglutathione hydrolase, gene gloB (SynWH7803_0694), UniProt A5GJK5, EC 3.1.2.6
  an S-(2-hydroxyacyl)glutathione + H2O = a 2-hydroxy carboxylate + glutathione + H(+) [RHEA:21864]
  Cofactors: Zn(2+)
  Function: Thiolesterase that catalyzes the hydrolysis of S-D-lactoyl-glutathione to form glutathione and D-lactic acid.
  Evidence for the pathway: by sequence model
